6-formylindolo(3,2-b)carbazole
Rattus norvegicus, Comparative Toxicogenomics Database, MeSH C111855

6-formylindolo(3,2-b)carbazole results in increased expression of mRNA:
- Cry1, Cry2, Cyp1a1 (PMID 17020875)

6-formylindolo(3,2-b)carbazole results in increased activity of protein:
- Ahr (PMID 17020875)

6-formylindolo(3,2-b)carbazole results in decreased expression of mRNA:
- Fos (PMID 17020875)

6-formylindolo(3,2-b)carbazole affects the expression of mRNA:
- Per1 (PMID 17020875)

Interactions in context:
- 6-formylindolo(3,2-b)carbazole binds to and results in increased activity of AHR protein (PMID 15501436, 15788723, 33836606)
- Decitabine promotes the reaction [6-formylindolo(3,2-b)carbazole results in increased expression of CYP1A1 mRNA] (PMID 31626383)

Effects on cell and tissue processes:
- [6-formylindolo(3,2-b)carbazole co-treated with Oxygen deficiency] affects regulation of blood pressure, in Heart Ventricles (PMID 33836606)
